Reaction: cyanate + H2O = carbamate
Mass and charge balanced.
Compounds:
- cyanate (MNXM727224; chebi:29195), CNO, charge -1, SMILES N#C[O-]
- H2O (WATER; mnx:WATER), H2O, charge 0, SMILES [H]O[H]
- carbamate (MNXM742; chebi:13941), CH2NO2, charge -1, SMILES [H]N([H])C(=O)[O-]

The same reaction in each source database:
- ModelSEED: H2O + Cyanate = Carbamate
- VMH: Water + Cyanate => Carbamate

Names: carbamate hydro-lyase; R07315; rxn938_p; rxn938_r; rxn938_v; cyanase
EC numbers: 4.2.1.104 (cyanase)
Source identifiers: ModelSEED rxn05063, ModelSEED rxn32911, ModelSEED rxn32912, ModelSEED rxn32914, VMH CBMTHL
MetaNetX MNXR142126
